One subsystem of iCBG21FR (BioModels MODEL2102050001), a genome-scale metabolic model of Corynebacterium glutamicum ATCC 13032: 10 reactions and 14 genes.

1. Glucose-1-phosphate thymidylyltransferase, EC 2.7.7.24
   H+ + DTTP + D-Glucose 1-phosphate => DTDPglucose + Diphosphate  (cytosol)
   Genes: lcl_NC_006958_1_prot_WP_011013572_1_327

2. DTDPglucose 4,6-dehydratase, EC 4.2.1.46
   DTDPglucose => H2O + DTDP-4-dehydro-6-deoxy-D-glucose  (cytosol)
   Genes: lcl_NC_006958_1_prot_WP_011013466_1_199 or lcl_NC_006958_1_prot_WP_011013574_1_329

3. Hexokinase (D-glucose:ATP), EC 2.7.1.1, 2.7.1.2
   ATP + D-Glucose => H+ + ADP + D-Glucose 6-phosphate  (cytosol)
   Genes: lcl_NC_006958_1_prot_WP_011014942_1_2078

4. Myo Inositol 1 phosphate synthase, EC 5.5.1.4
   D-Glucose 6-phosphate => 1D-myo-Inositol 1-phosphate  (cytosol)
   Genes: lcl_NC_006958_1_prot_WP_003855107_1_2865

5. Myo-inositol 1-phosphatase, EC 3.1.3.25
   1D-myo-Inositol 1-phosphate + H2O => Myo-Inositol + Phosphate  (cytosol)
   Genes: lcl_NC_006958_1_prot_WP_003861968_1_1987 or lcl_NC_006958_1_prot_WP_011014746_1_1808 or lcl_NC_006958_1_prot_WP_011265625_1_777

6. Ketoinositol reductase
   Myo-Inositol + NADP+ <=> 2-Inosose + H+ + NADPH  (cytosol)
   Genes: lcl_NC_006958_1_prot_WP_003855225_1_2925

7. Inositol 2-dehydrogenase, EC 1.1.1.18
   Myo-Inositol + NAD+ => NADH + 2-Inosose + H+  (cytosol)
   Genes: lcl_NC_006958_1_prot_WP_003855225_1_2925 or lcl_NC_006958_1_prot_WP_011013436_1_163 or lcl_NC_006958_1_prot_WP_011013443_1_170

8. Phosphoglucomutase, EC 5.4.2.5, 5.4.2.8, 5.4.2.2
   D-Glucose 1-phosphate <=> D-Glucose 6-phosphate  (cytosol)
   Genes: lcl_NC_006958_1_prot_WP_011014410_1_1465 or lcl_NC_006958_1_prot_WP_011015199_1_2420

9. DTDP-4-dehydrorhamnose reductase, EC 1.1.1.133
   H+ + NADPH + DTDP-4-dehydro-6-deoxy-L-mannose => DTDP-L-rhamnose + NADP+  (cytosol)
   Genes: lcl_NC_006958_1_prot_WP_011013573_1_328

10. TDPDRRr
   DTDP-L-rhamnose + NADP+ <=> NADPH + H+ + DTDP-4-dehydro-6-deoxy-L-mannose  (cytosol)
   Genes: lcl_NC_006958_1_prot_WP_011013573_1_328

Subsystem: G cgb00521